5-methyltetrahydropteroyltriglutamate--homocysteine S-methyltransferase
Rhea reaction RHEA:45016

Enzyme classification: EC 2.1.1.14, 5-methyltetrahydropteroyltriglutamate--homocysteine S-methyltransferase
Equation: L-selenohomocysteine + 5-methyltetrahydropteroyltri-L-glutamate = tetrahydropteroyltri-L-glutamate + L-selenomethionine
Left side:
- L-selenohomocysteine [L-selenohomocysteine zwitterion]: CHEBI:84850; formula C4H9NO2Se, charge 0; SMILES [NH3+][C@@H](CC[SeH])C(=O)[O-]
- 5-methyltetrahydropteroyltri-L-glutamate [5-methyltetrahydropteroyltri-L-glutamate(4−)]: CHEBI:58207; formula C30H35N9O12, charge -4; SMILES CN1c2c(nc(N)[nH]c2=O)NC[C@@H]1CNc1ccc(C(=O)N[C@@H](CCC(=O)N[C@@H](CCC(=O)N[C@@H](CCC(=O)[O-])C(=O)[O-])C(=O)[O-])C(=O)[O-])cc1
Right side:
- tetrahydropteroyltri-L-glutamate [tetrahydropteroyltri-L-glutamate(4−)]: CHEBI:58140; formula C29H33N9O12, charge -4; SMILES Nc1nc2c(c(=O)[nH]1)N[C@@H](CNc1ccc(C(=O)N[C@@H](CCC(=O)N[C@@H](CCC(=O)N[C@@H](CCC(=O)[O-])C(=O)[O-])C(=O)[O-])C(=O)[O-])cc1)CN2
- L-selenomethionine [L-selenomethionine zwitterion]: CHEBI:62621; formula C5H11NO2Se, charge 0; SMILES C[Se]CC[C@H]([NH3+])C(=O)[O-]
Reaction SMILES (left to right): [NH3+][C@@H](CC[SeH])C(=O)[O-].CN1C2=C(N=C(N)NC2=O)NC[C@@H]1CNC1=CC=C(C(=O)N[C@@H](CCC(=O)N[C@@H](CCC(=O)N[C@@H](CCC(=O)[O-])C(=O)[O-])C(=O)[O-])C(=O)[O-])C=C1>>NC1=NC2=C(N[C@@H](CNC3=CC=C(C(=O)N[C@@H](CCC(=O)N[C@@H](CCC(=O)N[C@@H](CCC(=O)[O-])C(=O)[O-])C(=O)[O-])C(=O)[O-])C=C3)CN2)C(=O)N1.C[Se]CC[C@H]([NH3+])C(=O)[O-]
Status: approved, chemically balanced.
Cross-references: MetaCyc RXN-12730; KEGG R09365

Literature: PMID:11078203
